MNXR120389: nitroarene dioxygenase

Reaction: nitrite (MNXM107) + 4-nitrocatechol (MNXM1982) + H(+) (MNXM1) + NAD(+) (MNXM8) = NADH (MNXM10) + 1,4-dinitrobenzene (MNXM32360) + O2 (MNXM735438)
Mass and charge balanced.
Compounds:
- nitrite (MNXM107; chebi:16301), NO2, charge -1, SMILES O=N[O-]
- 4-nitrocatechol (MNXM1982; chebi:57730), C6H4NO4, charge -1, SMILES O=[N+]([O-])C1=CC=C([O-])C(O)=C1
- H(+) (MNXM1; mnx:PROTON), H, charge 1, SMILES [H+]
- NAD(+) (MNXM8; chebi:57540), C21H26N7O14P2, charge -1, SMILES NC(=O)C1=CC=C[N+]([C@@H]2O[C@H](COP(=O)([O-])OP(=O)([O-])OC[C@H]3O[C@@H](N4C=NC5=C4N=CN=C5N)[C@H](O)[C@@H]3O)[C@@H](O)[C@H]2O)=C1
- NADH (MNXM10; chebi:57945), C21H27N7O14P2, charge -2, SMILES NC(=O)C1=CN([C@@H]2O[C@H](COP(=O)([O-])OP(=O)([O-])OC[C@H]3O[C@@H](N4C=NC5=C4N=CN=C5N)[C@H](O)[C@@H]3O)[C@@H](O)[C@H]2O)C=CC1
- 1,4-dinitrobenzene (MNXM32360; chebi:51398), C6H4N2O4, charge 0, SMILES O=[N+]([O-])C1=CC=C([N+](=O)[O-])C=C1
- O2 (MNXM735438; chebi:15379), O2, charge 0, SMILES O=O
EC numbers: 1.14.12.23 (nitroarene dioxygenase)

The same reaction in each source database:
- MetaCyc RXN-16801: 1,4-dinitrobenzene + dioxygen + NADH => 4-nitrocatechol + nitrite + NAD+
- Rhea 57784: 1,4-dinitrobenzene + NADH + O2 = 4-nitrocatechol + nitrite + NAD(+) + H(+)
- ModelSEED rxn44961: NADH + O2 + H+ + 1,4-dinitrobenzene = NAD + Nitrite + 4-Nitrocatechol
